Organism: Vibrio angustum S14
Source: RegPrecise 3
Regulator type: Transcription factor
Regulation mode: repressor (activator)
Size: 4 genes in 3 operons
Method: comparative genomics reconstruction; positions are relative to the first gene's start codon

Regulated operons:
- glyA. Site: ATGAAAATGATTCAT at -210 (score 5.1). Genes: glyA (VAS14_16581): Serine hydroxymethyltransferase (EC 2.1.2.1).
- PF08908-metE2. Site: TTGAATTTTTTTCAT at -135 (score 5.1). Genes: PF08908 (VAS14_12469): Protein of unknown function DUF1852; metE2 (VAS14_12464): Methionine synthase II, vitamin-B12 independent (EC 2.1.1.14).
- pfl. Sites: ATGCACAATATGCAT at -248 (score 4.3); ATGAAAACCATTCAT at -226 (score 4.8). Genes: pfl (VAS14_11629): Pyruvate formate-lyase (EC 2.3.1.54).

Regulon: MetR regulon
Biological process: Methionine biosynthesis
Effector: Homocysteine
Regulator family: LysR
Regulator locus tag: VAS14_04738
Regulog: MetR - Vibrionales
